# Grb2-Pld2-Was complex

Organism: Mus musculus
Source: CORUM
Purification: coimmunoprecipitation; fluorescence microscopy
Reference: PMID 21930784

Subunits (3):
- Grb2 (growth factor receptor bound protein 2): Growth factor receptor-bound protein 2
- Pld2 (phospholipase D2): Phospholipase D2
- Was (Wiskott-Aldrich syndrome): Wiskott-Aldrich syndrome protein homolog

Functions: regulation of innate immune response
